Organism: Homo sapiens
Location: Cell membrane; Single-pass type I membrane protein (Potential)
General function: Involved in calcium ion binding
Specific function: Cadherins are calcium dependent cell adhesion proteins. They preferentially interact with themselves in a homophilic manner in connecting cells; cadherins may thus contribute to the sorting of heterogeneous cell types
Domains: Cadherin (PF00028), Cadherin_C (PF01049)

Associated metabolites:
Calcium

Gene Ontology:
Component: plasma membrane; cell part; membrane
Function: ion binding; calcium ion binding; binding; metal ion binding; cation binding
Process: cellular process; cell adhesion; cell-cell adhesion; homophilic cell adhesion

References:
PMID 18669648, PMID 16959974, PMID 10386616, PMID 10861224

Protein: Cadherin-10 (gene CDH10, UniProt Q9Y6N8, HMDBP07504, locus 5p14.2); also called T2-cadherin